# SahR - Pseudomonadaceae

Organism: Pseudomonadaceae
Source: RegPrecise 3
Regulator type: Transcription factor
Regulation mode: repressor
Genomes: Azotobacter vinelandii AvOP (2 genes); Pseudomonas putida KT2440 (2 genes); Pseudomonas aeruginosa PAO1 (2 genes); Pseudomonas fluorescens Pf-5 (2 genes); Pseudomonas syringae pv. tomato str. DC3000 (2 genes); Pseudomonas stutzeri A1501 (2 genes); Pseudomonas entomophila L48 (2 genes); Pseudomonas mendocina ymp (2 genes)
Most common sites: ATATCAAAACTTTTTGATAT, ATATCAAAACTTTTTGATAC, ATATCAAAAATTTTTGATAC

Regulated gene orthologs, most conserved first:
- sahR (Transcriptional regulator of methionine metabolism, ArsR family): 8 of 8 genomes (Avin_05540, PP4966, PA0547, PFL_5787, PSPTO0384, PST_3925, PSEEN5025, Pmen_0455)
- metK (S-adenosylmethionine synthetase (EC 2.5.1.6)): 8 of 8 genomes (Avin_05530, PP4967, PA0546, PFL_5788, PSPTO0383, PST_3926, PSEEN5026, Pmen_0454)

Biological process: Methionine metabolism
Effector: S-adenosylhomocysteine
Regulator family: ArsR
